1'-[1,2-di-(9Z-octadecenoyl)-sn-glycero-3-phospho]-3'-[1-(9Z-octadecenoyl)-2-(9Z-hexadecenoyl)-sn-glycero-3-phospho]-glycerol (cpd39473) in ModelSEED biochemistry

formula C79H144O17P2, charge -2; SMILES CCCCCC/C=C\CCCCCCCC(=O)O[C@H](COC(=O)CCCCCCC/C=C\CCCCCCCC)COP(=O)([O-])OCC(O)COP(=O)([O-])OC[C@@H](COC(=O)CCCCCCC/C=C\CCCCCCCC)OC(=O)CCCCCCC/C=C\CCCCCCCC; InChIKey NSHXPPPROQLOLP-JCTFJLGASA-L

ChEBI 173222

Consumed in:
- 1-(9Z-hexadecenoyl)-sn-glycero-3-phosphocholine + 1'-[1,2-di-(9Z-octadecenoyl)-sn-glycero-3-phospho]-3'-[1-(9Z-octadecenoyl)-2-(9Z-hexadecenoyl)-sn-glycero-3-phospho]-glycerol <=> 1'-[1,2-di-(9Z-octadecenoyl)-sn-glycero-3-phospho]-3'-[1-(9Z-octadecenoyl)-sn-glycero-3-phospho]-glycerol + 1,2-di-(9Z-hexadecenoyl)-sn-glycero-3-phosphocholine (rxn56389)
- 1-Palmitoylglycerophosphocholine + 1'-[1,2-di-(9Z-octadecenoyl)-sn-glycero-3-phospho]-3'-[1-(9Z-octadecenoyl)-2-(9Z-hexadecenoyl)-sn-glycero-3-phospho]-glycerol <=> 1-hexadecanoyl-2-(9Z-hexadecenoyl)-sn-glycero-3-phosphocholine + 1'-[1,2-di-(9Z-octadecenoyl)-sn-glycero-3-phospho]-3'-[1-(9Z-octadecenoyl)-sn-glycero-3-phospho]-glycerol (rxn56394)